RHEA:50836: (7Z,10Z,13Z,16Z,19Z)-docosapentaenoate + O2 = 14-hydroperoxy-(7Z,10Z,12E,16Z,19Z)-docosapentaenoate

Left side:
- (7Z,10Z,13Z,16Z,19Z)-docosapentaenoate: CHEBI:77224; formula C22H33O2, charge -1; SMILES CC/C=C\C/C=C\C/C=C\C/C=C\C/C=C\CCCCCC(=O)[O-]
- O2 [dioxygen]: CHEBI:15379; formula O2, charge 0; SMILES O=O
Right side:
- 14-hydroperoxy-(7Z,10Z,12E,16Z,19Z)-docosapentaenoate [(7Z,10Z,12E,16Z,19Z)-14-hydroperoxydocosapentaenoate]: CHEBI:133798; formula C22H33O4, charge -1; SMILES CC/C=C\C/C=C\CC(/C=C/C=C\C/C=C\CCCCCC(=O)[O-])OO
Reaction SMILES (left to right): CC/C=C\C/C=C\C/C=C\C/C=C\C/C=C\CCCCCC(=O)[O-].O=O>>CC/C=C\C/C=C\CC(/C=C/C=C\C/C=C\CCCCCC(=O)[O-])OO
Status: approved, chemically balanced.

Enzymes curated in Swiss-Prot (7 proteins, 7 organisms):
- Sus scrofa (Pig): ALOX15, Polyunsaturated fatty acid lipoxygenase ALOX15 (P16469; physiological direction left-to-right; experimental; PMID:19324874)
- Bos taurus (Bovine): ALOX15, Polyunsaturated fatty acid lipoxygenase ALOX15 (P27479; physiological direction left-to-right; by similarity)
- Homo sapiens (Human): ALOX15, Polyunsaturated fatty acid lipoxygenase ALOX15 (P16050; physiological direction left-to-right; by similarity)
- Mus musculus (Mouse): Alox15, Polyunsaturated fatty acid lipoxygenase ALOX15 (P39654; physiological direction left-to-right; by similarity)
- Oryctolagus cuniculus (Rabbit): ALOX15, Polyunsaturated fatty acid lipoxygenase ALOX15 (P12530; physiological direction left-to-right; by similarity)
- Pongo abelii (Sumatran orangutan) (Pongo pygmaeus abelii): ALOX15, Polyunsaturated fatty acid lipoxygenase ALOX15 (Q5RBE8; physiological direction left-to-right; by similarity)
- Rattus norvegicus (Rat): Alox15, Polyunsaturated fatty acid lipoxygenase ALOX15 (Q02759; physiological direction left-to-right; by similarity)

Literature: PMID:19324874
